# Friedelin
KEGG compound C08626

Properties
- Formula: C30H50O
- Exact mass: 426.3862
- Mol weight: 426.72

Reactions
- (S)-2,3-Epoxysqualene <=> Friedelin (R09910, EC 5.4.99.50)

Classification
- Phytochemical compounds > Terpenoids > Triterpenoids (C30) > Hopanes

Cross-references
- CAS: 559-74-0
- PubChem: 10819
- ChEBI: 5171
- KNApSAcK: C00003747
- J-GLOBAL: J17.557I
